Organism: Homo sapiens
Assembly: Heterohexamer

Components:
1. RBX1 (E3 ubiquitin-protein ligase RBX1, UniProt P62877), 2 copies
2. CUL3 (Cullin-3, UniProt Q13618), 2 copies
3. KLHL27 (Actin-binding protein IPP, UniProt Q9Y573), 2 copies

EC: 2.3.2.32
Reactome: R-HSA-976101
Evidence: biological system reconstruction evidence based on inference from background scientific knowledge used in manual assertion (ECO:0005547)
References: PMID 35580799, PMID 24959344, PMID 29249570

Complex: CRL3 E3 ubiquitin ligase complex, IPP variant
Complex Portal accession: CPX-8131
Also called: BCR E3 ubiquitin ligase complex, KLHL27 variant; CRL3-KLHL27 complex; CRL3-IPP complex

E3 ubiquitin ligase which catalyzes the transfer of ubiquitin from an E2 enzyme to a substrate bound to a substrate receptor by promoting the formation of an isopeptide bond between the Ub carboxy-terminus and specific lysine side chains on the substrate.

Properties: The cullin protein (CUL3) acts as an assembly factor that provides a scaffold for assembly of a RING box-domain protein (RBX1) and a BTB (Bric-a-brac, Tramtrack, and Broad) domain-containing proteins as substrate receptor. The BTB adaptor domain dimerizes and recruits two CUL3 subunits into the CRL3 complex via an 8 amino acid N-terminal extension sequence of CUL3 which enables binding to the 3-box, a two-helix extension of the BTB domain, in a hydrophobic groove centrally located between the BTB and BACK domains of the adaptor. The BTB-containing proteins typically host a second protein-protein interaction domain, so that a single subunit functions as both adaptor and substrate-recognition module.

Gene Ontology: Cul3-RING ubiquitin ligase complex (GO:0031463); ubiquitin protein ligase activity (GO:0061630); proteasome-mediated ubiquitin-dependent protein catabolic process (GO:0043161); ubiquitin binding (GO:0043130)